MNXR175307: benzamidase

Reaction: Carboxylates (MNXM496984) + L-Amino-Acids (MNXM527727) = an N-acylated amino acid (MNXM63609) + H2O (WATER)
Not balanced or not checked.
Compounds:
- Carboxylates (MNXM496984; seedM:cpd26675), CHO2*, charge 0, SMILES [*]C(=O)O[H]
- L-Amino-Acids (MNXM527727; seedM:cpd27352), C2H4NO2*, charge 0, SMILES [*][C@H]([NH3+])C(=O)[O-]
- an N-acylated amino acid (MNXM63609; metacycM:N-Acylated-Amino-Acids), C3H2NO3*2, charge -1, SMILES [*]C(=O)NC([*])C(=O)[O-]
- H2O (WATER; mnx:WATER), H2O, charge 0, SMILES [H]O[H]
EC numbers: 3.5.1.14 (N-acyl-aliphatic-L-amino acid amidohydrolase)

The same reaction in each source database:
- ModelSEED rxn19160 (benzamidase; AMINOACYLASE-RXN.c; Acylase I; Aminoacylase I; Benzamidase; Dehydropeptidase II; Hippuricase; Histozyme; L-amino-acid acylase; L-aminoacylase; N-acyl-L-amino-acid amidohydrolase; acylase; acylase I; alpha-N-acylaminoacid hydrolase; amido acid deacylase; aminoacylase; aminoacylase I; dehydropeptidase II; hippurase; long acyl amidoacylase; short acyl amidoacylase): H2O + N-Acylated-Amino-Acids = Carboxylates + L-Amino-Acids
- ModelSEED rxn37673 (Dehydropeptidase II; AMINOACYLASE-RXN.r; Acylase I; Aminoacylase I; Benzamidase; Hippuricase; Histozyme; L-amino-acid acylase; L-aminoacylase; N-acyl-L-amino-acid amidohydrolase; acylase; acylase I; alpha-N-acylaminoacid hydrolase; amido acid deacylase; aminoacylase; aminoacylase I; dehydropeptidase II; hippurase; long acyl amidoacylase; short acyl amidoacylase): H2O + N-Acylated-Amino-Acids = Carboxylates + L-Amino-Acids
